Regulog: T-box(Leu) - Clostridiaceae
Species: Clostridiaceae
Database: RegPrecise 3
Biological process: Amino acid metabolism
Effector: Leu-tRNA
Regulator family: RF00230
Regulator type: RNA regulatory element
Genomes: Clostridium beijerincki NCIMB 8052 (1 genes); Clostridium perfringens ATCC 13124 (1 genes); Clostridium tetani E88 (1 genes); Clostridium acetobutylicum ATCC 824 (2 genes); Clostridium difficile 630 (5 genes); Clostridium sp. OhILAs (1 genes); Clostridium phytofermentans ISDg (2 genes); Clostridium novyi NT (2 genes); Clostridium cellulolyticum H10 (6 genes); Clostridium scindens ATCC 35704 (1 genes); Clostridium sp. SS2/1 (1 genes); Clostridium bolteae ATCC BAA-613 (1 genes); Clostridium botulinum A str. ATCC 3502 (1 genes); Clostridium leptum DSM 753 (1 genes); Clostridium kluyveri DSM 555 (9 genes); Clostridium bartlettii DSM 16795 (1 genes); Clostridium butyricum 5521 (3 genes); Clostridium nexile DSM 1787 (1 genes); Clostridium hiranonis DSM 13275 (1 genes); Clostridium sp. L2-50 (1 genes)

Regulated gene orthologs, most conserved first:
- leuS (Leucyl-tRNA synthetase (EC 6.1.1.4)): 17 of 20 genomes (Cbei_4590, CPF_0657, CTC00337, CAC0646, CD2521, Clos_2587, null, NT01CX_1372, Ccel_3454, CLOSCI_03648, CLOBOL_01934, CBO0186, CKL_3605, CLOBAR_01473, CBY_1582, CLONEX_03143, CLOHIR_01984)
- leuA1 (2-isopropylmalate synthase (EC 2.3.3.13)): 4 of 20 genomes (CLOSS21_00446, CLOLEP_01755, CKL_0047, CLOL250_00490)
- leuA (2-isopropylmalate synthase (EC 2.3.3.13)): 3 of 20 genomes (CAC0273, CD0989, Ccel_3433)
- leuA2 (2-isopropylmalate synthase (EC 2.3.3.13)): 3 of 20 genomes (Cphy_3171, Ccel_3434, CKL_2160)
- ilvB (Acetolactate synthase large subunit (EC 2.2.1.6)): 3 of 20 genomes (Ccel_3437, CKL_1618, CBY_1194)
- leuC (3-isopropylmalate dehydratase large subunit (EC 4.2.1.33)): 2 of 20 genomes (CD0990, CKL_2159)
- leuD (3-isopropylmalate dehydratase small subunit (EC 4.2.1.33)): 2 of 20 genomes (CD0991, CKL_2158)
- leuB (3-isopropylmalate dehydrogenase (EC 1.1.1.85)): 2 of 20 genomes (CD0992, CKL_2157)
- ilvH (Acetolactate synthase small subunit (EC 2.2.1.6)): 2 of 20 genomes (Ccel_3436, CKL_1617)
- ilvC (Ketol-acid reductoisomerase (EC 1.1.1.86)): 2 of 20 genomes (Ccel_3435, CKL_1089)
- brnQ1 (branched-chain amino acid transport system II carrier protein): 1 of 20 genomes (NT01CX_2428)
- ilvH1 (Acetolactate synthase small subunit (EC 2.2.1.6)): 1 of 20 genomes (CBY_1195)
